# Propantheline chloride
KEGG compound C11762

[Properties]
- Formula: C23H30NO3. Cl
- Exact mass: 403.1914
- Mol weight: 403.9422

[Cross-references]
- PubChem: 13926
- ChEBI: 8483
- NIKKAJI: J1.589.713I
